Organism: Homo sapiens
Assembly: Heterohexamer

Components:
KBTBD13 (Kelch repeat and BTB domain-containing protein 13, UniProt C9JR72), 2 copies
RBX1 (E3 ubiquitin-protein ligase RBX1, UniProt P62877), 2 copies
CUL3 (Cullin-3, UniProt Q13618), 2 copies

EC: 2.3.2.27
Evidence: biological system reconstruction evidence based on inference from background scientific knowledge used in manual assertion (ECO:0005547)
References: PMID 36335629, PMID 31671076, PMID 22542517

Complex: CRL3 E3 ubiquitin ligase complex, KBTBD13 variant
Complex Portal accession: CPX-9081
Also called: CRL3-KBTBD13 complex

E3 ubiquitin ligase which catalyzes the transfer of ubiquitin from an E2 enzyme to a substrate bound to a substrate receptor by promoting the formation of an isopeptide bond between the Ub carboxy-terminus and specific lysine side chains on the substrate.CRL3-KBTBD13 may play a role in skeletal and cardiac muscle function.

Properties: The cullin protein (CUL3) acts as an assembly factor that provides a scaffold for assembly of a RING box-domain protein (RBX1) and a BTB (Bric-a-brac, Tramtrack, and Broad) domain-containing proteins as substrate receptor. The BTB adaptor domain dimerizes and recruits two CUL3 subunits into the CRL3 complex via an 8 amino acid N-terminal extension sequence of CUL3 which enables binding to the 3-box, a two-helix extension of the BTB domain, in a hydrophobic groove centrally located between the BTB and BACK domains of the adaptor. The BTB-containing proteins typically host a second protein-protein interaction domain, so that a single subunit functions as both adaptor and substrate-recognition module.

Gene Ontology: Cul3-RING ubiquitin ligase complex (GO:0031463); proteasome-mediated ubiquitin-dependent protein catabolic process (GO:0043161); ubiquitin binding (GO:0043130); ubiquitin protein ligase activity (GO:0061630)